Possible Homo sapiens genes, matched automatically to the figure's text: CBL, GRB2, GAB2, KRAS, NF1
Possible Mus musculus genes, matched automatically to the figure's text: Cbl, Grb2, Gab2, Kras, Nf1

Caption: The RAS signaling pathway. NRAS and KRAS are small GTPase switch proteins that act downstream receptor and non-receptor tyrosine kinases (RTKs and TKs). RAS activation status is regulated by a two-stage molecular system directed by phosphorylation and dephosphorylation changes in RAS, which are regulated by the opposing activities of guanine nucleotide-exchange factors (GEFs) and GTPase activating proteins (GAPs). RTK/TK stimulation promotes the recruitment of adaptor proteins (such as GAB2, GRB2, and SHP2) and GEFs to mediate RAS-GDP phosphorylation to a RAS-GTP active status. Active RAS then triggers a signaling cascade that sequentially activates RAF, and phosphorylates MEK and ERK proteins, which ultimately signal to the nucleus to control specific cell functions such as proliferation, survival, and differentiation, among others. RAS pathway is inactivated by the activity of GAPs, such as NF1, which promote RAS-GTP dephosphorylation to a RAS-GDP inactive form. In addition, the ubiquitin ligase CBL can also act as a negative regulator of the RAS pathway by targeting active RTKs for proteasomal degradation. Figure was created with BioRender.com.
Paper: Genomic and Epigenomic Landscape of Juvenile Myelomonocytic Leukemia. Claudia Fiñana, et al. Cancers (Basel). 2022 Mar;14(5):1335. PMC8909150, F1
Pathway figure: Genomic and Epigenomic Landscape of Juvenile Myelomonocytic Leukemia
